2α,7β-dihydroxylation of taxusin

Source: MetaCyc pathway diagram

Processes:
1. H+ + O2 + taxusin + NADPH => 7β-hydroxytaxusin + H2O + NADP+
   catalysed by: taxoid 7β-hydroxylase
2. O2 + 7β-hydroxytaxusin + NADPH + H+ => NADP+ + H2O + 2α, 7β-dihydroxytaxusin
   catalysed by: taxoid 2α-hydroxylase
3. H+ + NADPH + taxusin + O2 => 2α-hydroxytaxusin + NADP+ + H2O
   catalysed by: taxoid 2α-hydroxylase
4. H+ + 2α-hydroxytaxusin + NADPH + O2 => 2α, 7β-dihydroxytaxusin + H2O + NADP+
   catalysed by: taxoid 7β-hydroxylase

Identifier: PWY-7065
